A lipid-related gene of Arabidopsis thaliana (LIPID MAPS Proteome Database).

Similarity: Contains 1 ENTH (epsin N-terminal homology) domain. {ECO:0000255 PROSITE-ProRule:PRU00243}.
Subcellular Location: Membrane, clathrin-coated pit {ECO:0000250}. Golgi apparatus {ECO:0000250}. Cytoplasmic vesicle, clathrin- coated vesicle {ECO:0000250}. Note=Colocalized with clathrin in the Golgi area. {ECO:0000250}.
GO function: 1-phosphatidylinositol binding (IEA)
GO process: clathrin coat assembly (IEA); endocytosis (IEA)
GO component: clathrin coat (IEA); coated pit (IEA); cytoplasmic vesicle (IEA); Golgi apparatus (IEA)
Domains: AP180 N-terminal homology (ANTH) domain; ENTH_VHS; Epsin-like_N; Phosphoinositide-binding clathrin adaptor, domain 2

Together, these records describe AT4G25940, ENTH/ANTH/VHS superfamily protein (Arabidopsis thaliana).